3-oxotetratriacontanoyl-CoA (cpd46753) in ModelSEED biochemistry

formula C55H96N7O18P3S, charge -4, mass 1268.381; SMILES CCCCCCCCCCCCCCCCCCCCCCCCCCCCCCCC(=O)CC(=O)SCCNC(=O)CCNC(=O)[C@H](O)C(C)(C)COP(=O)([O-])OP(=O)([O-])OC[C@H]1O[C@@H](n2cnc3c(N)ncnc32)[C@H](O)[C@@H]1OP(=O)([O-])[O-]; InChIKey GPWUMVPHNMYCSV-GQISVJILSA-J

Synonyms: 3-oxogeddoyl-CoA

MetaCyc CPD-22016

Formed in:
- H+ + Malonyl-CoA + dotriacontanoyl-CoA <=> CoA + CO2 + 3-oxotetratriacontanoyl-CoA (rxn58934)
- NADP + (3R)-3-hydroxytetratriacontanoyl-CoA <=> NADPH + H+ + 3-oxotetratriacontanoyl-CoA (rxn59908)